nilutamide
Mus musculus, Comparative Toxicogenomics Database, MeSH C021277

Nilutamide results in increased expression of protein:
- Akt1 (PMID 16616092)

Nilutamide results in decreased expression of protein:
- Cdkn1b (PMID 16616092)

Interactions in context:
- nilutamide binds to and results in increased activity of NR1I2 protein (PMID 33049310)
- nilutamide binds to and results in increased activity of PPARG protein (PMID 33049310)
